Relations of Homo sapiens HAAO in Recon X, through Pathway Commons
Pathway Commons derived these pairs by rule from the database's reactions. Any PMIDs belong to those reactions, and may not test the pair.

HAAO catalyses a step that follows the step catalysed by KYNU [PMID 7514594, 9180257, 12007609].
HAAO catalyses a step that precedes the step catalysed by ACMSD [PMID 7514594, 12007609, 12140278, 17288562].
HAAO controls consumption of 3-hydroxyanthranilate [PMID 7514594, 12007609].
HAAO controls production of cis,cis-2-amino-3-(3-oxoprop-1-enyl)but-2-enedioate [PMID 7514594, 12007609].